1,2-naphthoquinone
Macaca mulatta, Comparative Toxicogenomics Database, MeSH C040756

Effects on cell and tissue processes:
- 1,2-naphthoquinone results in increased cellular response to DNA damage stimulus, in Lung (PMID 30684585)
